Gluconeogenesis in Actinobacillus succinogenes (strain ATCC 55618 / DSM 22257 / CCUG 43843 / 130Z)

Class: Carbohydrate biosynthesis

Member: Fructose-1,6-bisphosphatase class 1, gene fbp (Asuc_1073), UniProt A6VN92, EC 3.1.3.11
  beta-D-fructose 1,6-bisphosphate + H2O = beta-D-fructose 6-phosphate + phosphate [RHEA:11064]
  Cofactors: Mg(2+)
  Location: Cytoplasm
  Evidence for the pathway: by sequence model
Member: Phosphoenolpyruvate carboxykinase (ATP), gene pckA (Asuc_0221), UniProt A6VKV4, EC 4.1.1.49
  oxaloacetate + ATP = phosphoenolpyruvate + ADP + CO2 [RHEA:18617]
  Cofactors: Mn(2+)
  Location: Cytoplasm
  Evidence for the pathway: by sequence model
